Relations of Homo sapiens PRKG1 in PhosphoSitePlus, through Pathway Commons

PRKG1 controls phosphorylation of ARHGEF6 [PMID 16094384, 19413330, 19690332, 19764811, 20058876, 20166139 and 19 more]; ARPP19 [PMID 18212344, 21983960, 23186163, 23312004, 23749302, 23882029 and 6 more]; CBS [PMID 26368121, 27509878]; CCDC80 [PMID 23831687]; ENSA [PMID 17924679, 18973346, 19651622, 20068231, 20166139, 20363803 and 19 more]; FHOD1 [PMID 15051728, 18239683, 21106951, 23882029]; GATA4 [PMID 16109788, 26946174]; GTF2I [PMID 12082086, 16055503, 19651622, 20068231, 20736484, 20860994 and 11 more]; HRH1 [PMID 10101032, 15107581, 15328002]; HSPB1 [PMID 1332886, 1730670, 10383393, 11383510, 11912188, 12096113 and 133 more]; LASP1 [PMID 12571245, 17287340, 18088087, 18212344, 18669648, 19276368 and 32 more]; LIPE [PMID 2537200, 3345839, 15308678, 16188906, 18398140, 19018281 and 3 more]; ORAI1 [PMID 26269433, 31036819, 31652779]; PAK1 [PMID 16490784]; PDE5A [PMID 2168396, 11723116, 12359732, 16690614, 20071362, 23312004 and 3 more]; PPP1R14A [PMID 11287002, 12144526, 12495628, 12563012, 12604330, 12804574 and 10 more]; PRKAR1A [PMID 27251275, 29378851]; PTS [PMID 10531334, 18669648, 20068231, 20166139, 21983960, 22617229 and 10 more]; RAP1B [PMID 1551424, 8463283, 19651783, 27760305, 29618512]; RAP1GAP2 [PMID 15632203, 17494752, 18039662, 22115753, 22234696, 27251275]; RGS18 [PMID 22234696, 24244663]; RGS2 [PMID 14608379, 24777815]; RHOA [PMID 11162591, 12654918, 15890975, 16109481, 19470783, 19737918 and 7 more]; SLC6A4 [PMID 16112691, 17310063, 17913921, 22942288, 24450286, 27140629 and 1 more]; SRF [PMID 12809504, 19778940].
PRKG1 controls phosphorylation of STMN1 [PMID 7775478, 7925472, 9271428, 9686569, 10913145, 11015208 and 50 more]; TBXA2R [PMID 9560198, 9915793, 11516166, 12147288, 12370102, 14530262 and 12 more]; TRPC1 [PMID 25139746]; TRPC3 [PMID 14983059, 16331690]; TRPC6 [PMID 17081983, 19961855, 20736484, 23645677, 23814119, 24740790]; TSC2 [PMID 15647351, 19276368, 19690332, 21983960, 23186163, 23749302 and 7 more]; TTN [PMID 19023132, 20149875, 23213108, 23220127, 23764881, 25637629 and 1 more]; VASP [PMID 7925440, 8182057, 9685341, 10922374, 11090544, 11748216 and 74 more].
PRKG1 has its phosphorylation controlled by PRKCA [PMID 12609995].